Organism: Homo sapiens
Source: miRTarBase
Content: experimentally tested microRNA to target interactions; genes are those of the organism named

Weak evidence from HITS-CLIP, PMID 19536157 (2):
CAPZA2, LAMTOR1

Weak evidence from HITS-CLIP, PMID 23313552 (5):
ADM, PHTF2, ADAM9, MAP1LC3B, ATP2A2

Weak evidence from HITS-CLIP, PMID 23824327 (10):
ABCB7, BRD4, CD36, FAM182B, FSD1L, GIN1, LIPG, NOTCH2NLA, RAB11FIP1, TUBD1

Weak evidence from PAR-CLIP, HITS-CLIP, PMID 21572407 (1):
- MMADHC (metabolism of cobalamin associated D)

Weak evidence from PAR-CLIP, PMID 20371350 (16):
- AGO2 (argonaute RISC catalytic component 2)
- B4GALT5 (beta-1,4-galactosyltransferase 5)
- BMI1 (BMI1 proto-oncogene, polycomb ring finger)
- COMMD3-BMI1 (COMMD3-BMI1 readthrough)
- EIF5 (eukaryotic translation initiation factor 5)
- FOXK1 (forkhead box K1)
- IGFBP5 (insulin like growth factor binding protein 5)
- LCLAT1 (lysocardiolipin acyltransferase 1)
- LSM12 (LSM12 homolog)
- PM20D2 (peptidase M20 domain containing 2)
- QSER1 (glutamine and serine rich 1)
- RBM12B (RNA binding motif protein 12B)
- SCML2 (Scm polycomb group protein like 2)
- TRIM71 (tripartite motif containing 71)
- WDR26 (WD repeat domain 26)
- ZNF507 (zinc finger protein 507)

Weak evidence from PAR-CLIP, PMID 21572407 (25):
APP, BDP1, C5orf24, CDCA4, DR1, ERRFI1, FBXW7, FOXN2, HOXB3, HSPA13, KBTBD6, KIF11, NETO2, NHLRC3, PDCD10, PLRG1, RAP1B, RIMOC1, SIKE1, SRSF10, SUPT7L, TTLL11, UEVLD, XPO1, ZNF460

Weak evidence from PAR-CLIP, PMID 22012620 (12):
MYBPC1, ARHGAP15, FNBP1L, YWHAE, PTAR1, NPPC, PHLPP1, ADSS2, UNKL, SKIDA1, SMURF2, TAF1D

Weak evidence from PAR-CLIP, PMID 22100165 (15):
- ASXL2 (ASXL transcriptional regulator 2)
- CCDC74A (coiled-coil domain containing 74A)
- CCDC74B (coiled-coil domain containing 74B)
- GLO1 (glyoxalase I)
- GNA13 (G protein subunit alpha 13)
- GTF2H5 (general transcription factor IIH subunit 5)
- HNRNPA0 (heterogeneous nuclear ribonucleoprotein A0)
- NCOA3 (nuclear receptor coactivator 3)
- ROCK2 (Rho associated coiled-coil containing protein kinase 2)
- SEC61A2 (SEC61 translocon subunit alpha 2)
- SH3TC2 (SH3 domain and tetratricopeptide repeats 2)
- SUB1 (SUB1 regulator of transcription)
- TGFA (transforming growth factor alpha)
- UBE2K (ubiquitin conjugating enzyme E2 K)
- ZBTB10 (zinc finger and BTB domain containing 10)

Weak evidence from PAR-CLIP, PMID 22291592 (2):
PRMT3, PTMA

Weak evidence from PAR-CLIP, PMID 23446348 (16):
F2RL1, RBM22, MIPOL1, NRF1, TYW5, HIC2, TFDP1, AMD1, NUFIP2, PGBD4, SOD2, GINS4, PMAIP1, H3C10, DCLRE1C, CD226

Weak evidence from PAR-CLIP, PMID 23592263 (18):
- AZIN1 (antizyme inhibitor 1)
- EIF1AX (eukaryotic translation initiation factor 1A X-linked)
- ZNF449 (zinc finger protein 449)
- PPP2R1B (protein phosphatase 2 scaffold subunit Abeta)
- ORMDL1 (ORMDL sphingolipid biosynthesis regulator 1)
- TSPAN1 (tetraspanin 1)
- ALG9 (ALG9 alpha-1,2-mannosyltransferase)
- SOCS1 (suppressor of cytokine signaling 1)
- B2M (beta-2-microglobulin)
- PHF13 (PHD finger protein 13)
- LARP1 (La ribonucleoprotein 1, translational regulator)
- SLC16A6 (solute carrier family 16 member 6)
- POLR3E (RNA polymerase III subunit E)
- SPRED1 (sprouty related EVH1 domain containing 1)
- SFXN1 (sideroflexin 1)
- PTP4A1 (protein tyrosine phosphatase 4A1)
- TCIM (transcriptional and immune response regulator)
- SHOC2 (SHOC2 leucine rich repeat scaffold protein)

Weak evidence from PAR-CLIP, PMID 24398324 (2):
SYPL1 THBS1

Weak evidence from PAR-CLIP, PMID 26701625 (2):
- SGMS1 (sphingomyelin synthase 1)
- CLDN4 (claudin 4)

Weak evidence from PAR-CLIP, PMID 27292025 (1):
- FEM1A (fem-1 homolog A)

microRNA: hsa-miR-4495
